Organism: Homo sapiens

Regulation collected from pathway and interaction resources:
1. AR (Androgen receptor) regulates transcription of [this gene product] [HTRIdb; PMID 20610535]
2. FOXP3 (Forkhead box protein P3) regulates transcription of [this gene product] [HTRIdb; PMID 20554955]
3. XBP1 (X-box-binding protein 1) represses transcription of [this gene product] [ExTRI, NTNU.Curated; PMID 11340165]

Intercellular roles and location: intracellular

Target: CLYBL
Identifier: Q8N0X4
Protein name: Citramalyl-CoA lyase, mitochondrial